Aporphines
Mus musculus, Comparative Toxicogenomics Database, MeSH D001060

Interactions in context:
- Aporphines inhibits the reaction [Lipopolysaccharides results in increased expression of IL1B mRNA] (PMID 8186192)
- Aporphines inhibits the reaction [Lipopolysaccharides results in increased expression of IL1B protein] (PMID 8186192)
- Aporphines inhibits the reaction [Lipopolysaccharides results in increased expression of IL6 mRNA] (PMID 8186192)
- Aporphines inhibits the reaction [Lipopolysaccharides results in increased expression of TNF mRNA] (PMID 8186192)
- Aporphines inhibits the reaction [Lipopolysaccharides results in increased expression of TNF protein] (PMID 8186192)
